Regulon: FMN regulon
Species: Lactococcus lactis subsp. cremoris SK11
Database: RegPrecise 3
Biological process: Riboflavin biosynthesis
Effector: Flavin mononucleotide
Regulator family: RF00050
Regulog: FMN - Streptococcaceae
Regulator type: RNA regulatory element
Size: 1 genes in 1 operons
Method: comparative genomics reconstruction; positions are relative to the first gene's start codon

Regulated operons:
- ribU. Element: AAAATATCTTCAGGG... at -252 (score 100.4). Genes: ribU (LACR_1395): Substrate-specific component RibU of riboflavin ECF transporter.
